SLC38A3 (Homo sapiens): relations recorded in Recon X
Pathway Commons derived these pairs by rule from the database's reactions. Any PMIDs belong to those reactions, and may not test the pair.

SLC38A3 catalyses a step that follows the step catalysed by ABCA1 [PMID 10823827, 12845534, 14770309, 14770310]; ACY3 [PMID 8252036, 10823827, 10837925, 12845534]; ASNS [PMID 2564390, 2886907, 10823827, 12845534]; ATP1A1 [PMID 2430951, 2477373, 2559024, 2838329, 8798450, 8833915 and 14 more]; ATP1A2 [PMID 2430951, 2477373, 2559024, 2838329, 8798450, 8833915 and 14 more]; ATP1A3 [PMID 2430951, 2477373, 2559024, 2838329, 8798450, 8833915 and 14 more]; ATP1A4 [PMID 2430951, 2477373, 2559024, 2838329, 8798450, 8833915 and 14 more]; ATP1B1 [PMID 2430951, 2477373, 2559024, 2838329, 8798450, 8833915 and 14 more]; ATP1B2 [PMID 2430951, 2477373, 2559024, 2838329, 8798450, 8833915 and 14 more]; ATP1B3 [PMID 2430951, 2477373, 2559024, 2838329, 8798450, 8833915 and 14 more]; ATP1B4 [PMID 8833915, 9159180, 10456317, 10823827, 12845534, 18195088]; CAD [PMID 6469715, 10347152, 10823827, 12845534]; CLTRN [PMID 10823827, 12845534, 15632147, 18195088, 18400692, 19184091 and 1 more]; CNDP1 [PMID 4026801, 4919261, 6993048, 10823827, 12473676, 12845534 and 2 more]; CNDP2 [PMID 4919261, 6993048, 10823827, 12473676, 12845534, 20178671]; GGCT [PMID 2570694, 10823827, 12845534]; GLUL [PMID 10823827, 12845534]; GPT [PMID 10823827, 11863375, 12845534]; GPT2 [PMID 10823827, 11863375, 12845534]; HACD1 [PMID 8602861, 8661012, 10395894, 10721716, 10823827, 12845534 and 2 more]; HACD2 [PMID 8602861, 8661012, 10395894, 10721716, 10823827, 12845534 and 2 more]; KYNU [PMID 9180257, 10823827, 12845534]; LGSN [PMID 10823827, 12845534]; NME1 [PMID 1296212, 3003500, 4762917, 4797019, 4822504, 5059882 and 3 more]; NME1-NME2 [PMID 1296212, 3003500, 4762917, 4797019, 4822504, 5059882 and 3 more].
SLC38A3 catalyses a step that follows the step catalysed by NME2 [PMID 1296212, 3003500, 4762917, 4797019, 4822504, 5059882 and 3 more]; NME3 [PMID 1296212, 3003500, 4762917, 4797019, 4822504, 5059882 and 3 more]; NME4 [PMID 1296212, 3003500, 4762917, 4797019, 4822504, 5059882 and 3 more]; NME5 [PMID 1296212, 3003500, 4762917, 4797019, 4822504, 5059882 and 3 more]; NME6 [PMID 1296212, 3003500, 4762917, 4797019, 4822504, 5059882 and 3 more]; NME7 [PMID 1296212, 3003500, 4762917, 4797019, 4822504, 5059882 and 3 more]; PKLR [PMID 1296212, 3003500, 4762917, 4797019, 4822504, 5059882 and 3 more]; PKM [PMID 1296212, 3003500, 4762917, 4797019, 4822504, 5059882 and 3 more]; PLPBP [PMID 10823827, 12845534]; RRM1 [PMID 1324004, 2206910, 10823827, 12719981, 12845534, 14722772 and 4 more]; RRM2 [PMID 1324004, 2206910, 10823827, 12719981, 12845534, 14722772 and 4 more]; RRM2B [PMID 1324004, 2206910, 10823827, 12719981, 12845534, 14722772 and 4 more]; SLC10A2 [PMID 6469982, 7592981, 8132774, 9109432, 10823827, 12845534 and 3 more]; SLC12A1 [PMID 7629105, 8640224, 10617769, 10823827, 12657561, 12739168 and 2 more]; SLC12A3 [PMID 8528245, 8670281, 8812482, 10823827, 12739168, 12845534 and 1 more]; SLC13A1 [PMID 10811962, 10823827, 11161786, 12845534, 18195088]; SLC13A2 [PMID 8946005, 8967342, 10823827, 12177002, 12445824, 12845534 and 1 more]; SLC13A3 [PMID 10099705, 10794676, 10823827, 12845534, 18195088]; SLC13A4 [PMID 10535998, 10823827, 12845534, 15607730, 18195088]; SLC13A5 [PMID 8946005, 8967342, 10823827, 12177002, 12445824, 12845534 and 1 more]; SLC15A3 [PMID 10823827, 12845534, 12905028, 16289537, 17681807, 18195088]; SLC15A4 [PMID 10823827, 12845534, 12905028, 16289537, 17681807, 18195088]; SLC17A1 [PMID 8815811, 10823827, 12750889, 12759754, 12811560, 12845534 and 1 more]; SLC17A2 [PMID 8815811, 10823827, 12750889, 12759754, 12811560, 12845534 and 1 more]; SLC17A3 [PMID 8815811, 10823827, 12750889, 12759754, 12811560, 12845534 and 1 more].
SLC38A3 catalyses a step that follows the step catalysed by SLC17A4 [PMID 8815811, 10823827, 12750889, 12759754, 12811560, 12845534 and 1 more]; SLC1A1 [PMID 10823827, 12845534, 14530974, 18195088]; SLC1A2 [PMID 10823827, 12845534, 14530974, 18195088]; SLC1A4 [PMID 10823827, 11824937, 12845534, 14502423, 14530974, 18195088]; SLC1A5 [PMID 10823827, 12845534, 14530974, 18195088]; SLC1A6 [PMID 10823827, 12845534, 14530974, 18195088]; SLC1A7 [PMID 10823827, 12845534, 14530974, 18195088]; SLC20A1 [PMID 8815811, 10823827, 12750889, 12759754, 12811560, 12845534 and 1 more]; SLC22A5 [PMID 10747860, 10823827, 10891391, 10930503, 11133652, 11325958 and 4 more]; SLC23A1 [PMID 10471399, 10556483, 10556521, 10631088, 10823827, 11396616 and 5 more]; SLC24A2 [PMID 9478004, 10484410, 10662833, 10823827, 11294880, 12379639 and 3 more]; SLC24A3 [PMID 9478004, 10484410, 10662833, 10823827, 11294880, 12379639 and 3 more]; SLC25A11 [PMID 10823827, 12845534, 14598172, 18195088]; SLC25A19 [PMID 9829974, 10823827, 11311135, 11742806, 12845534, 15280038 and 1 more]; SLC25A20 [PMID 10823827, 12845534, 18195088]; SLC27A2 [PMID 10479480, 10823827, 12845534, 12856180, 15522816, 18195088]; SLC27A3 [PMID 9878842, 10823827, 12845534, 12856180, 15522816, 18195088]; SLC27A4 [PMID 9878842, 10823827, 12845534, 12856180, 15522816, 18195088]; SLC27A5 [PMID 10479480, 10823827, 12845534, 12856180, 15522816, 18195088]; SLC28A2 [PMID 10823827, 12845534, 12856181, 18195088]; SLC28A3 [PMID 10823827, 12845534, 12856181, 18195088]; SLC34A2 [PMID 8815811, 10823827, 12750889, 12759754, 12811560, 12845534 and 1 more]; SLC34A3 [PMID 8815811, 10823827, 12750889, 12759754, 12811560, 12845534 and 1 more]; SLC36A1 [PMID 10823827, 11390972, 11959859, 12845534]; SLC38A1 [PMID 1348489, 1376926, 7534987, 8954799, 10391915, 10747860 and 12 more].
SLC38A3 catalyses a step that follows the step catalysed by SLC38A2 [PMID 1348489, 7534987, 8954799, 10747860, 10823827, 10891391 and 10 more]; SLC38A4 [PMID 1348489, 1376926, 7534987, 8954799, 10391915, 10747860 and 12 more]; SLC38A5 [PMID 10823827, 12845534, 18195088]; SLC3A1 [PMID 10823827, 10958334, 11546643, 12845534, 14770310, 18195088 and 1 more]; SLC3A2 [PMID 200, 1348489, 1376926, 7534987, 8954799, 10391915 and 15 more]; SLC4A10 [PMID 10823827, 12845534, 14722772, 18195088]; SLC4A7 [PMID 9235899, 9651366, 10347222, 10362779, 10545938, 10823827 and 10 more]; SLC4A8 [PMID 10823827, 12845534, 14722772, 18195088]; SLC5A1 [PMID 1372904, 2490366, 7537337, 7789985, 8063771, 8559252 and 13 more]; SLC5A10 [PMID 1372904, 1415574, 7537337, 7789985, 8282810, 10823827 and 6 more]; SLC5A11 [PMID 1372904, 7537337, 7789985, 10823827, 12039040, 12133831 and 4 more]; SLC5A12 [PMID 1372904, 1415574, 7537337, 7789985, 8282810, 10823827 and 6 more]; SLC5A2 [PMID 1372904, 1415574, 7537337, 7789985, 8282810, 10823827 and 6 more]; SLC5A3 [PMID 1372904, 1415574, 2490366, 7537337, 7789985, 8063771 and 17 more]; SLC5A5 [PMID 1372904, 2490366, 7537337, 7789985, 8063771, 8559252 and 11 more]; SLC5A7 [PMID 10823827, 11027560, 11068039, 12675135, 12845534, 18195088]; SLC5A9 [PMID 1372904, 1415574, 7537337, 7789985, 8282810, 10823827 and 7 more]; SLC6A1 [PMID 10823827, 12719981, 12845534, 18195088]; SLC6A11 [PMID 10823827, 12719981, 12845534, 18195088]; SLC6A12 [PMID 10823827, 12719981, 12845534, 18195088]; SLC6A13 [PMID 10823827, 12719981, 12845534, 18195088]; SLC6A14 [PMID 1348489, 1376926, 7534987, 8954799, 10391915, 10747860 and 14 more]; SLC6A2 [PMID 10823827, 12719981, 12845534, 18195088]; SLC6A20 [PMID 10823827, 12845534, 15632147, 18195088, 18400692, 19184091 and 1 more]; SLC6A3 [PMID 10823827, 12719981, 12845534, 18195088].
SLC38A3 catalyses a step that follows the step catalysed by SLC6A4 [PMID 10823827, 12719981, 12845534, 18195088]; SLC6A5 [PMID 10823827, 12719981, 12845534, 18195088]; SLC6A6 [PMID 1324004, 2206910, 8010975, 10823827, 12719981, 12845534 and 4 more]; SLC6A7 [PMID 10823827, 12719981, 12845534, 18195088]; SLC6A8 [PMID 10823827, 12719981, 12845534, 18195088]; SLC7A1 [PMID 1348489, 1376926, 7534987, 8954799, 10391915, 10747860 and 14 more]; SLC7A10 [PMID 10734121, 10823827, 10863037, 12845534, 14770310]; SLC7A2 [PMID 1348489, 1376926, 7534987, 8954799, 10391915, 10747860 and 12 more]; SLC7A3 [PMID 1348489, 1376926, 7534987, 8954799, 10391915, 10747860 and 12 more]; SLC7A5 [PMID 10823827, 12845534, 14770309, 14770310, 18195088]; SLC7A6 [PMID 10823827, 11546643, 12845534, 14770309, 14770310, 18195088]; SLC7A7 [PMID 10823827, 11546643, 12845534, 14770310, 18195088]; SLC7A8 [PMID 200, 10574970, 10823827, 12845534, 18195088]; SLC7A9 [PMID 10823827, 10958334, 11546643, 12811560, 12845534, 18195088 and 1 more]; SLC8A2 [PMID 2484986, 10823827, 12406570, 12845534, 18195088]; SLC9A1 [PMID 2536298, 2581505, 7631746, 7759094, 8199403, 8595899 and 6 more]; SLC9A2 [PMID 2536298, 2581505, 7631746, 7759094, 8199403, 8595899 and 6 more]; SLC9A3 [PMID 2536298, 2581505, 7631746, 7759094, 8199403, 8595899 and 6 more]; SLC9A4 [PMID 2536298, 2581505, 7631746, 7759094, 8199403, 8595899 and 6 more]; SLC9A7 [PMID 10823827, 11279194, 12845534, 15522866, 18195088]; SLC9A8 [PMID 10823827, 11279194, 12845534, 15522866, 18195088].
SLC38A3 catalyses a step that precedes the step catalysed by ABCA1 [PMID 10823827, 12845534, 14770309, 14770310]; ACY3 [PMID 8252036, 10823827, 10837925, 12845534]; ASNS [PMID 2564390, 2886907, 10823827, 12845534]; ATP1A1 [PMID 2430951, 2477373, 2559024, 2838329, 8798450, 8833915 and 14 more]; ATP1A2 [PMID 2430951, 2477373, 2559024, 2838329, 8798450, 8833915 and 14 more]; ATP1A3 [PMID 2430951, 2477373, 2559024, 2838329, 8798450, 8833915 and 14 more]; ATP1A4 [PMID 2430951, 2477373, 2559024, 2838329, 8798450, 8833915 and 14 more]; ATP1B1 [PMID 2430951, 2477373, 2559024, 2838329, 8798450, 8833915 and 14 more]; ATP1B2 [PMID 2430951, 2477373, 2559024, 2838329, 8798450, 8833915 and 14 more]; ATP1B3 [PMID 2430951, 2477373, 2559024, 2838329, 8798450, 8833915 and 14 more]; ATP1B4 [PMID 8833915, 9159180, 10456317, 10823827, 12845534, 18195088]; CAD [PMID 10823827, 12845534]; CLTRN [PMID 10823827, 12845534, 15632147, 18195088, 18400692, 19184091 and 1 more]; CNDP1 [PMID 4919261, 6993048, 10823827, 12473676, 12845534, 20178671]; CNDP2 [PMID 4919261, 6993048, 10823827, 12473676, 12845534, 20178671]; CTPS2 [PMID 10823827, 12845534]; FAM227B [PMID 448355, 487087, 10823827, 12845534, 18195088]; GALK1 [PMID 448355, 487087, 10823827, 12845534, 18195088]; GFPT1 [PMID 1460020, 10198162, 10823827, 11842094, 12845534]; GFPT2 [PMID 1460020, 10198162, 10823827, 11842094, 12845534]; GGT1 [PMID 10823827, 12845534, 15469854]; GMPS [PMID 10823827, 12845534]; GPT [PMID 10823827, 11863375, 12845534]; GPT2 [PMID 10823827, 11863375, 12845534]; HAL [PMID 8530107, 10823827, 12845534, 18195088].
SLC38A3 catalyses a step that precedes the step catalysed by HDC [PMID 10823827, 12845534, 14466899, 18195088]; NADSYN1 [PMID 10823827, 12845534]; NME1 [PMID 1296212, 3003500, 4762917, 4797019, 4822504, 5059882 and 3 more]; NME1-NME2 [PMID 1296212, 3003500, 4762917, 4797019, 4822504, 5059882 and 3 more]; NME2 [PMID 1296212, 3003500, 4762917, 4797019, 4822504, 5059882 and 3 more]; NME3 [PMID 1296212, 3003500, 4762917, 4797019, 4822504, 5059882 and 3 more]; NME4 [PMID 1296212, 3003500, 4762917, 4797019, 4822504, 5059882 and 3 more]; NME5 [PMID 1296212, 3003500, 4762917, 4797019, 4822504, 5059882 and 3 more]; NME6 [PMID 1296212, 3003500, 4762917, 4797019, 4822504, 5059882 and 3 more]; NME7 [PMID 1296212, 3003500, 4762917, 4797019, 4822504, 5059882 and 3 more]; PKLR [PMID 1296212, 3003500, 4762917, 4797019, 4822504, 5059882 and 3 more]; PKM [PMID 1296212, 3003500, 4762917, 4797019, 4822504, 5059882 and 3 more]; PLPBP [PMID 10823827, 12845534]; PPAT [PMID 8106516, 8380692, 9108165, 10823827, 12845534]; RRM1 [PMID 1324004, 2206910, 10823827, 12719981, 12845534, 14722772 and 4 more]; RRM2 [PMID 1324004, 2206910, 10823827, 12719981, 12845534, 14722772 and 4 more]; RRM2B [PMID 1324004, 2206910, 10823827, 12719981, 12845534, 14722772 and 4 more]; SLC10A2 [PMID 6469982, 7592981, 8132774, 9109432, 10823827, 12845534 and 3 more]; SLC12A1 [PMID 7629105, 8640224, 10617769, 10823827, 12657561, 12739168 and 2 more]; SLC12A3 [PMID 8528245, 8670281, 8812482, 10823827, 12739168, 12845534 and 1 more]; SLC13A1 [PMID 10811962, 10823827, 11161786, 12845534, 18195088]; SLC13A2 [PMID 8946005, 8967342, 10823827, 12177002, 12445824, 12845534 and 1 more]; SLC13A3 [PMID 10099705, 10794676, 10823827, 12845534, 18195088]; SLC13A4 [PMID 10535998, 10823827, 12845534, 15607730, 18195088]; SLC13A5 [PMID 8946005, 8967342, 10823827, 12177002, 12445824, 12845534 and 1 more].
SLC38A3 catalyses a step that precedes the step catalysed by SLC17A1 [PMID 8815811, 10823827, 12750889, 12759754, 12811560, 12845534 and 1 more]; SLC17A2 [PMID 8815811, 10823827, 12750889, 12759754, 12811560, 12845534 and 1 more]; SLC17A3 [PMID 8815811, 10823827, 11243884, 12750889, 12759754, 12811560 and 3 more]; SLC17A4 [PMID 8815811, 10823827, 12750889, 12759754, 12811560, 12845534 and 1 more]; SLC1A1 [PMID 10823827, 12845534, 14530974, 18195088]; SLC1A2 [PMID 10823827, 12845534, 14530974, 18195088]; SLC1A4 [PMID 10823827, 11824937, 12845534, 14502423, 14530974, 18195088]; SLC1A5 [PMID 10823827, 12845534, 14530974, 18195088]; SLC1A6 [PMID 10823827, 12845534, 14530974, 18195088]; SLC1A7 [PMID 10823827, 12845534, 14530974, 18195088]; SLC20A1 [PMID 8815811, 10823827, 12750889, 12759754, 12811560, 12845534 and 1 more]; SLC22A5 [PMID 10747860, 10823827, 10891391, 10930503, 11133652, 11325958 and 4 more]; SLC23A1 [PMID 10471399, 10556483, 10556521, 10631088, 10823827, 11396616 and 5 more]; SLC24A2 [PMID 9478004, 10484410, 10662833, 10823827, 11294880, 12379639 and 3 more]; SLC24A3 [PMID 9478004, 10484410, 10662833, 10823827, 11294880, 12379639 and 3 more]; SLC25A20 [PMID 10823827, 12845534, 18195088]; SLC27A2 [PMID 10479480, 10823827, 12845534, 12856180, 15522816, 18195088]; SLC27A3 [PMID 9878842, 10823827, 12845534, 12856180, 15522816, 18195088]; SLC27A4 [PMID 9878842, 10823827, 12845534, 12856180, 15522816, 18195088]; SLC27A5 [PMID 10479480, 10823827, 12845534, 12856180, 15522816, 18195088]; SLC28A2 [PMID 10823827, 12845534, 12856181, 18195088]; SLC28A3 [PMID 10823827, 12845534, 12856181, 18195088]; SLC34A2 [PMID 8815811, 10823827, 12750889, 12759754, 12811560, 12845534 and 1 more]; SLC34A3 [PMID 8815811, 10823827, 12750889, 12759754, 12811560, 12845534 and 1 more]; SLC36A1 [PMID 10823827, 11390972, 11959859, 12845534].
SLC38A3 catalyses a step that precedes the step catalysed by SLC38A1 [PMID 1348489, 1376926, 7534987, 8954799, 10391915, 10747860 and 12 more]; SLC38A2 [PMID 1348489, 7534987, 8954799, 10747860, 10823827, 10891391 and 10 more]; SLC38A4 [PMID 1348489, 1376926, 7534987, 8954799, 10391915, 10747860 and 12 more]; SLC38A5 [PMID 10823827, 12845534, 18195088]; SLC3A1 [PMID 10823827, 10958334, 11546643, 12845534, 14770310, 18195088 and 1 more]; SLC3A2 [PMID 200, 1348489, 1376926, 7534987, 8954799, 10391915 and 15 more]; SLC4A10 [PMID 10823827, 12845534, 14722772, 18195088]; SLC4A7 [PMID 9235899, 9651366, 10347222, 10362779, 10545938, 10823827 and 10 more]; SLC4A8 [PMID 10823827, 12845534, 14722772, 18195088]; SLC5A1 [PMID 1372904, 2490366, 7537337, 7789985, 8063771, 8559252 and 13 more]; SLC5A10 [PMID 1372904, 1415574, 7537337, 7789985, 8282810, 10823827 and 6 more]; SLC5A11 [PMID 1372904, 7537337, 7789985, 10823827, 12039040, 12133831 and 4 more]; SLC5A12 [PMID 1372904, 1415574, 7537337, 7789985, 8282810, 10823827 and 6 more]; SLC5A2 [PMID 1372904, 1415574, 7537337, 7789985, 8282810, 10823827 and 6 more]; SLC5A3 [PMID 1372904, 1415574, 2490366, 7537337, 7789985, 8063771 and 17 more]; SLC5A5 [PMID 1372904, 2490366, 7537337, 7789985, 8063771, 8559252 and 11 more]; SLC5A7 [PMID 10823827, 11027560, 11068039, 12675135, 12845534, 18195088]; SLC5A9 [PMID 1372904, 1415574, 7537337, 7789985, 8282810, 10823827 and 7 more]; SLC6A1 [PMID 10823827, 12719981, 12845534, 18195088]; SLC6A11 [PMID 10823827, 12719981, 12845534, 18195088]; SLC6A12 [PMID 10823827, 12719981, 12845534, 18195088]; SLC6A13 [PMID 10823827, 12719981, 12845534, 18195088]; SLC6A14 [PMID 1348489, 1376926, 7534987, 8954799, 10391915, 10747860 and 14 more]; SLC6A2 [PMID 10823827, 12719981, 12845534, 18195088]; SLC6A20 [PMID 10823827, 12845534, 15632147, 18195088, 18400692, 19184091 and 1 more].
SLC38A3 catalyses a step that precedes the step catalysed by SLC6A3 [PMID 10823827, 12719981, 12845534, 18195088]; SLC6A4 [PMID 10823827, 12719981, 12845534, 18195088]; SLC6A5 [PMID 10823827, 12719981, 12845534, 18195088]; SLC6A6 [PMID 1324004, 2206910, 8010975, 10823827, 12719981, 12845534 and 4 more]; SLC6A7 [PMID 10823827, 12719981, 12845534, 18195088]; SLC6A8 [PMID 10823827, 12719981, 12845534, 18195088]; SLC7A1 [PMID 1348489, 1376926, 7534987, 8954799, 10391915, 10747860 and 14 more]; SLC7A10 [PMID 10734121, 10823827, 10863037, 12845534, 14770310]; SLC7A2 [PMID 1348489, 1376926, 7534987, 8954799, 10391915, 10747860 and 12 more]; SLC7A3 [PMID 1348489, 1376926, 7534987, 8954799, 10391915, 10747860 and 12 more]; SLC7A5 [PMID 10823827, 12845534, 14770309, 14770310, 18195088]; SLC7A6 [PMID 10823827, 11546643, 12845534, 14770309, 14770310, 18195088]; SLC7A7 [PMID 10823827, 11546643, 12845534, 14770310, 18195088]; SLC7A8 [PMID 200, 10574970, 10823827, 12845534, 18195088]; SLC7A9 [PMID 10823827, 10958334, 11546643, 12811560, 12845534, 18195088 and 1 more]; SLC8A2 [PMID 2484986, 10823827, 12406570, 12845534, 18195088]; SLC9A1 [PMID 2536298, 2581505, 7631746, 7759094, 8199403, 8595899 and 6 more]; SLC9A2 [PMID 2536298, 2581505, 7631746, 7759094, 8199403, 8595899 and 6 more]; SLC9A3 [PMID 2536298, 2581505, 7631746, 7759094, 8199403, 8595899 and 6 more]; SLC9A4 [PMID 2536298, 2581505, 7631746, 7759094, 8199403, 8595899 and 6 more]; SLC9A7 [PMID 10823827, 11243884, 11279194, 11940519, 12845534, 15522866 and 1 more]; SLC9A8 [PMID 10823827, 11243884, 11279194, 12845534, 15522866, 18195088].
SLC38A3 controls transport of the chemical L-alanine [PMID 10823827, 12845534]; L-asparagine [PMID 10823827, 12845534]; L-glutamine [PMID 10823827, 12845534]; L-histidine [PMID 10823827, 12845534, 18195088]; Sodium [PMID 10823827, 12845534, 18195088].